Pank2 (MGI:MGI:1921700)
GO-CAM causal activity model. Organism: Mus musculus.

Annotated activities:
- Pank2 acts causally upstream of or within spermatid development (occurs in testis) [mutant phenotype: PMID 15525657]
- Pank2 acts causally upstream of or within mitochondrion organization (occurs in sciatic nerve) [mutant phenotype: PMID 22983956]
- Pank2 acts causally upstream of or within regulation of mitochondrial membrane potential (occurs in neuron) [mutant phenotype: PMID 22983956]
- Pank2 acts causally upstream of or within mitochondrion organization (occurs in Schwann cell) [mutant phenotype: PMID 22983956]
- Pank2 acts causally upstream of or within coenzyme A biosynthetic process [mutant phenotype: PMID 22815849]
- Pank2 acts causally upstream of or within aerobic respiration [mutant phenotype: PMID 22983956]
- Pank2 has pantothenate kinase activity [genetic interaction: PMID 11479594]
- Pank2 has pantothenate kinase activity; occurs in brain [mutant phenotype: PMID 22815849]
- Pank2 has pantothenate kinase activity; occurs in liver [mutant phenotype: PMID 22815849]
Other statements:
- Pank2 (located in cytosol (part of brain)) [direct assay: PMID 17825826]
- Pank2 (located in cytosol) [direct assay: PMID 23152917]
- Pank2 (located in mitochondrion (part of brain)) [mutant phenotype: PMID 22983956]
- Pank2 (located in mitochondrion) [high throughput direct assay: PMID 18614015]
- Pank2 (located in not mitochondrion (part of brain)) [direct assay: PMID 17825826]